L-serine biosynthesis in Buchnera aphidicola subsp. Acyrthosiphon pisum (strain 5A)

Class: Amino-acid biosynthesis

Sub-pathway: L-serine from 3-phospho-D-glycerate
Step 2 of 3: Phosphoserine aminotransferase, gene serC (BUAP5A_305), UniProt B8D9A2, EC 2.6.1.52
  O-phospho-L-serine + 2-oxoglutarate = 3-phosphooxypyruvate + L-glutamate [RHEA:14329]
  4-(phosphooxy)-L-threonine + 2-oxoglutarate = (R)-3-hydroxy-2-oxo-4-phosphooxybutanoate + L-glutamate [RHEA:16573]
  Cofactors: pyridoxal 5'-phosphate
  Location: Cytoplasm
  Evidence for the pathway: by sequence model
